Gene cluster studied by experiment.
Organism: Bacteroides thetaiotaomicron
Genome: AE015928.1 , 4866087-4875193
Loci: BT3748-BT3754
Evidence: microarray, qPCR
PMID: 18996345

Genes in order:

BT_3748, 1-543 (+): transcription factor, GerE,DBD-SUPERFAMILY + 0039939
BT_3749, 698-1666 (+): signal transduction protein, FecR
BT_3750, 1847-4447 (+): transporter, TC 1.B.14.6.13
BT_3751, 4509-5180 (+): transporter, TC 1.B.14.6.13
BT_3752, 5194-6759 (+): transporter, TC 8.A.46.2.1
BT_3753, 6783-7886 (+): CAZyme, GH18
BT_3754, 7917-9107 (+): Concanavalin A-like lectin/glucanase

The entry described above is mucin degradation locus of Bacteroides thetaiotaomicron (PUL0470).